MTOR pathway
mTOR Signaling. Mathieu Laplante, et al. Cold Spring Harb Perspect Biol. 2012 Feb;4(2):a011593. PMC3281571, Figure 2

The mTOR pathway.

Possible Homo sapiens genes, matched automatically to the figure's text: MTOR, TNF, IRS1, SLC1A5, PTEN, RAC1, RHOA, SLC7A5, SLC3A2, PDK1, DEPTOR, RICTOR, MLST8, TSC2, SGK1, TSC1, PML, BNIP3, RHEB, GRB10, ULK1, ATG13, EIF4E, EIF4B, EEF2, MAF1, YY1, GRB2
